3-O-L-Alanyl-1-O-phosphatidylglycerol (cpd02676) in ModelSEED biochemistry

formula C11H18NO11PR2, charge 0, mass 344.0; SMILES *C(=O)OC[C@H](COP(=O)([O-])OC[C@@H](O)COC(=O)[C@H](C)[NH3+])OC(*)=O

Synonyms: 1,2-diacyl-sn-glycero-3-phospho-1'-(3'-O-L-alanyl)-sn-glycerol; 3-phosphatidyl-(3'-O-L-alanyl)glycerol; alanyl-phosphatidylglycerol

KEGG C04372; MetaCyc 3-O-L-ALANYL-1-O-PHOSPHATIDYLGLYCEROL; ChEBI 75793

Formed in:
- Phosphatidylglycerol + L-Alanyl-tRNA <=> 3-O-L-Alanyl-1-O-phosphatidylglycerol + tRNA (rxn06301, EC 2.3.2.11)
- H+ + Charged-ALA-tRNAs + L-1-PHOSPHATIDYL-GLYCEROL <=> 3-O-L-Alanyl-1-O-phosphatidylglycerol + ALA-tRNAs (rxn19084, EC 2.3.2.11)
- Phosphatidylglycerol + L-Alanyl-tRNA <=> 3-O-L-Alanyl-1-O-phosphatidylglycerol + tRNA(Ala) (rxn39375)